Reaction: H+ + NADPH + Ethyl 2-chloro-3-oxobutanoate <-> NADP+ + Ethyl 2-chloro-3-hydroxybutanoate (SABIO-RK)
MetaNetX Reaction: MNXR133662

Candida magnoliae: carbonyl reductase (NADPH) (EC 1.1.1.184), crs1 (Q9C4B3). Source: Purification and characterization of NADPH-dependent carbonyl reductase, involved in stereoselective reduction of ethyl 4-chloro-3-oxobutanoate, from Candida magnoliae (PMID 9532783).
  - Ethyl 2-chloro-3-oxobutanoate + H+ + NADPH => Ethyl 2-chloro-3-hydroxybutanoate + NADP+; rate law Michaelis-Menten; pH 7, 37 °C; concentration(Ethyl 2-chloro-3-oxobutanoate) 0.002 M, Km(Ethyl 2-chloro-3-oxobutanoate) 0.0041 M, Vmax 0.003167 mol s^-1 g^-1, concentration(NADPH) 0.00032 M